L-phenylalanine degradation in Burkholderia ambifaria (strain ATCC BAA-244 / DSM 16087 / CCUG 44356 / LMG 19182 / AMMD) (Burkholderia cepacia (strain AMMD))

Class: Amino-acid degradation

Sub-pathway: acetoacetate and fumarate from L-phenylalanine
Step 4 of 6: Homogentisate 1,2-dioxygenase, gene hmgA (Bamb_0701), UniProt Q0BHW3, EC 1.13.11.5
  homogentisate + O2 = 4-maleylacetoacetate + H(+) [RHEA:15449]
  Cofactors: Fe cation
  Evidence for the pathway: by sequence model
